RANBP3: pathway-derived functional interactions
Reactome functional interaction network. Organism: Homo sapiens.

- RANBP3 acts on [activation] CTNNB1.